Relations of Homo sapiens CEP83-DT in Comparative Toxicogenomics Database, through Pathway Commons

CEP83-DT is affected by birabresib [PMID 35486664].